MNXR155835: reaction in the MetaNetX namespace

Reaction: 1000 Acylglycerol + 41 Beta hydroxy dodecanoic acid + 15 Decanoic acid + 48 Dodecanoic acid + 17 Heptadecanoic acid + 16 Heptadecenoic acid + 281 Hexadecanoic acid + 192 Hexadecenoic acid + 8 Octadecanoic acid + 375 Octadecenoic acid + 3 Pentadecanoic acid + 3 Tetradecanoic acid = 1000 1,2-dihexadecanoyl-sn-glycerol
Not balanced or not checked.
Compounds:
- Acylglycerol (MNXM1092525; biggM:ag160)
- Beta hydroxy dodecanoic acid (MNXM1092603; biggM:bhdodec)
- Decanoic acid (MNXM1092834; biggM:decacid)
- Dodecanoic acid (MNXM1092907; biggM:dodecacid)
- Heptadecanoic acid (MNXM1093151; biggM:hepadecacid)
- Heptadecenoic acid (MNXM1093154; biggM:hepedecacid)
- Hexadecanoic acid (MNXM1093159; biggM:hexadecacid)
- Hexadecenoic acid (MNXM1093163; biggM:hexedecacid)
- Octadecanoic acid (MNXM1093478; biggM:octadecacid)
- Octadecenoic acid (MNXM1093483; biggM:octedecacid)
- Pentadecanoic acid (MNXM1093931; biggM:pendecacid)
- Tetradecanoic acid (MNXM1094280; biggM:tetdecacid)
- 1,2-dihexadecanoyl-sn-glycerol (MNXM3132; chebi:82929), C35H68O5, charge 0, SMILES CCCCCCCCCCCCCCCC(=O)OC[C@H](CO)OC(=O)CCCCCCCCCCCCCCC

The same reaction in each source database:
- BiGG DILIP: 0.015 Decanoic acid + 0.048 Dodecanoic acid + 0.003 Tetradecanoic acid + 0.003 Pentadecanoic acid + 0.281 Hexadecanoic acid + 0.192 Hexadecenoic acid + 0.017 Heptadecanoic acid + 0.016 Heptadecenoic acid + 0.008 Octadecanoic acid + 0.375 Octadecenoic acid + 0.041 Beta hydroxy dodecanoic acid + Acylglycerol = 1,2-Diacyl-sn-glycerol (dihexadecanoyl, n-C16:0)
